Phosphoribosylformylglycinamidine synthase subunit PurL (gene PURL, UniProt A8Z6J5, HMDBP13443); also called FGAM synthase, Formylglycinamide ribonucleotide amidotransferase subunit II, Glutamine amidotransferase PurL, Phosphoribosylformylglycinamidine synthase subunit II, FGAR amidotransferase II, FGAR-AT II

Organism: Campylobacter concisus 13826
EC: 6.3.5.3
Specific function: Part of the phosphoribosylformylglycinamidine synthase complex involved in the purines biosynthetic pathway. Catalyzes the ATP-dependent conversion of formylglycinamide ribonucleotide (FGAR) and glutamine to yield formylglycinamidine ribonucleotide (FGAM) and glutamate. The FGAM synthase complex is composed of three subunits. PurQ produces an ammonia molecule by converting glutamine to glutamate. PurL transfers the ammonia molecule to FGAR to form FGAM in an ATP-dependent manner. PurS interacts with PurQ and PurL and is thought to assist in the transfer of the ammonia molecule from PurQ to PurL.
Domains: AIRS (PF00586), AIRS_C (PF02769), FGAR-AT_linker (PF18072)

Associated metabolites
Acetamidine

Pathways
Biosynthesis of secondary metabolites (map01110); IMP biosynthesis via de novo pathway; Purine metabolism (map00230)

Gene Ontology
Biological process: 'de novo' IMP biosynthetic process
Cellular component: cytoplasm
Molecular function: magnesium ion binding; ATP binding; phosphoribosylformylglycinamidine synthase activity